beta-Alanine metabolism in Komagataella phaffii GS115
Subsystem of OptFlux repository model iLC915, a genome-scale metabolic model of Komagataella phaffii GS115. It holds 9 reactions and 6 genes.

1. L-aspartate 1-carboxy-lyase (beta-alanine-forming) (r850)
   L-Aspartate_C4H7NO4 → CO2_CO2 + beta-Alanine_C3H7NO2  (cytoplasm)

2. (R)-Pantoate:beta-alanine ligase (AMP-forming) (r1051)
   (R)-Pantoate_C6H12O4 + beta-Alanine_C3H7NO2 + ATP_C10H16N5O13P3 → Pantothenate_C9H17NO5 + Diphosphate_P2H4O7 + AMP_C10H14N5O7P  (cytoplasm)
   Genes: PAS_chr1-4_0198

3. beta-alanine:2-oxoglutarate aminotransferase (r528)
   2-Oxoglutarate_C5H6O5 + beta-Alanine_C3H7NO2 → L-Glutamate_C5H9NO4 + 3-Oxopropanoate_C3H4O3  (cytoplasm)
   Genes: PAS_chr2-1_0107 or PAS_chr4_0677

4. 3-Oxopropanoate:NAD+ oxidoreductase (decarboxylating, (r148)
   NAD+_C21H28N7O14P2 + CoA_C21H36N7O16P3S + 3-Oxopropanoate_C3H4O3 → NADH_C21H29N7O14P2 + Acetyl-CoA_C23H38N7O17P3S + CO2_CO2 + H+_H  (cytoplasm)

5. 4-aminobutanal:NAD+ 1-oxidoreductase (r153)
   NAD+_C21H28N7O14P2 + H2O_H2O + 4-Aminobutyraldehyde_C4H9NO ⇌ NADH_C21H29N7O14P2 + 4-Aminobutanoate_C4H9NO2 + H+_H  (cytoplasm)

6. spermidine:oxygen oxidoreductase (spermidine-forming) (r265)
   H2O_H2O + Spermine_C10H26N4 + Oxygen_O2 → Spermidine_C7H19N3 + H2O2_H2O2 + 3-Aminopropanal_C3H7NO  (cytoplasm)

7. Spermidine:(acceptor) oxidoreductase (r267)
   Spermidine_C7H19N3 + H2O_H2O + Oxygen_O2 → H2O2_H2O2 + 4-Aminobutyraldehyde_C4H9NO + 1,3-Diaminopropane_C3H10N2  (cytoplasm)

8. primary-amine oxidase (r242)
   H2O_H2O + Oxygen_O2 + 1,3-Diaminopropane_C3H10N2 → H2O2_H2O2 + NH3_NH3 + 3-Aminopropanal_C3H7NO  (cytoplasm)
   Genes: (PAS_chr2-1_0307 or PAS_chr4_0621) or PAS_chr1-4_0441

9. 3-aminopropanal:NAD+ oxidoreductase (r152)
   NAD+_C21H28N7O14P2 + H2O_H2O + 3-Aminopropanal_C3H7NO → NADH_C21H29N7O14P2 + beta-Alanine_C3H7NO2 + H+_H  (cytoplasm)